Pathway figure: Case Study 11: Considerations for Enzyme Mapping Experiments—Interaction Between the Aldehyde Oxidase Inhibitor Hydralazine and Glutathione
Paper: Case Study 11: Considerations for Enzyme Mapping Experiments—Interaction Between the Aldehyde Oxidase Inhibitor Hydralazine and Glutathione. Rachel D. Crouch, et al. Methods Mol Biol. ;2342:809-823. PMC9147050, F2

Caption: Lapatinib metabolism: CYP3A-mediated bioactivation vs. aldehyde oxidase-mediated pathway. (Figure adapted with permission from Bissada et al., 2019, Drug Metab Dispos. 47(11):1257–1269)
